Target family: NRBP family
Class: enzyme

Members:
1. nuclear receptor binding protein 1: NRBP1 (nuclear receptor binding protein 1)
2. nuclear receptor binding protein 2: NRBP2 (nuclear receptor binding protein 2)